Increased, lactotroph hyperplasia and hypertrophy leads to Increased, adenomas (pituitary)
Key event relationship 1120, AOP-Wiki
Upstream event: Increased, lactotroph hyperplasia and hypertrophy
Downstream event: Increased, adenomas (pituitary)

Part of:
- GnRH pulse disruption leading to pituitary adenomas and carcinomas in the SD rat. (AOP 169)